Organism: Shewanella oneidensis (strain ATCC 700550 / JCM 31522 / CIP 106686 / LMG 19005 / NCIMB 14063 / MR-1)

Member: D-alanine--D-alanine ligase, gene ddl (SO_2217), UniProt Q8EEZ2, EC 6.3.2.4
  2 D-alanine + ATP = D-alanyl-D-alanine + ADP + phosphate + H(+) [RHEA:11224]
  Cofactors: Mg(2+), Mn(2+)
  Location: Cytoplasm
  Evidence for the pathway: by sequence model
Member: Phospho-N-acetylmuramoyl-pentapeptide-transferase, gene mraY (SO_4222), UniProt Q8E9P5, EC 2.7.8.13
  UDP-N-acetyl-alpha-D-muramoyl-L-alanyl-gamma-D-glutamyl-meso-2,6-diaminopimeloyl-D-alanyl-D-alanine + di-trans,octa-cis-undecaprenyl phosphate = di-trans,octa-cis-undecaprenyl diphospho-N-acetyl-alpha-D-muramoyl-L-alanyl-D-glutamyl-meso-2,6-diaminopimeloyl-D-alanyl-D-alanine + UMP [RHEA:28386]
  Cofactors: Mg(2+)
  Location: Cell inner membrane; Multi-pass membrane protein
  Evidence for the pathway: by sequence model
Member: Biosynthetic peptidoglycan transglycosylase, gene mtgA (SO_3735), UniProt Q8EB02, EC 2.4.99.28
  [GlcNAc-(1->4)-Mur2Ac(oyl-L-Ala-gamma-D-Glu-L-Lys-D-Ala-D-Ala)](n)-di-trans,octa-cis-undecaprenyl diphosphate + beta-D-GlcNAc-(1->4)-Mur2Ac(oyl-L-Ala-gamma-D-Glu-L-Lys-D-Ala-D-Ala)-di-trans,octa-cis-undecaprenyl diphosphate = [GlcNAc-(1->4)-Mur2Ac(oyl-L-Ala-gamma-D-Glu-L-Lys-D-Ala-D-Ala)](n+1)-di-trans,octa-cis-undecaprenyl diphosphate + di-trans,octa-cis-undecaprenyl diphosphate + H(+) [RHEA:23708]
  Location: Cell inner membrane; Single-pass membrane protein
  Function: Peptidoglycan polymerase that catalyzes glycan chain elongation from lipid-linked precursors.
  Evidence for the pathway: by sequence model
Member: UDP-N-acetylglucosamine 1-carboxyvinyltransferase, gene murA (SO_3948), UniProt Q8EAF7, EC 2.5.1.7
  phosphoenolpyruvate + UDP-N-acetyl-alpha-D-glucosamine = UDP-N-acetyl-3-O-(1-carboxyvinyl)-alpha-D-glucosamine + phosphate [RHEA:18681]
  Location: Cytoplasm
  Function: Cell wall formation. Adds enolpyruvyl to UDP-N-acetylglucosamine.
  Evidence for the pathway: by sequence model
Member: UDP-N-acetylenolpyruvoylglucosamine reductase, gene murB (SO_0213), UniProt Q8EK85, EC 1.3.1.98
  UDP-N-acetyl-alpha-D-muramate + NADP(+) = UDP-N-acetyl-3-O-(1-carboxyvinyl)-alpha-D-glucosamine + NADPH + H(+) [RHEA:12248]
  Cofactors: FAD
  Location: Cytoplasm
  Evidence for the pathway: by sequence model
Member: UDP-N-acetylmuramate--L-alanine ligase, gene murC (SO_4218), UniProt Q8E9P8, EC 6.3.2.8
  UDP-N-acetyl-alpha-D-muramate + L-alanine + ATP = UDP-N-acetyl-alpha-D-muramoyl-L-alanine + ADP + phosphate + H(+) [RHEA:23372]
  Location: Cytoplasm
  Evidence for the pathway: by sequence model
Member: UDP-N-acetylmuramoylalanine--D-glutamate ligase, gene murD (SO_4221), UniProt Q8E9P6, EC 6.3.2.9
  UDP-N-acetyl-alpha-D-muramoyl-L-alanine + D-glutamate + ATP = UDP-N-acetyl-alpha-D-muramoyl-L-alanyl-D-glutamate + ADP + phosphate + H(+) [RHEA:16429]
  Location: Cytoplasm
  Evidence for the pathway: by sequence model
Member: UDP-N-acetylmuramyl-tripeptide synthetase, gene murE (SO_4224), UniProt Q8E9P3, EC 6.3.2.-
  Location: Cytoplasm
  Function: Catalyzes the addition of an amino acid to the nucleotide precursor UDP-N-acetylmuramoyl-L-alanyl-D-glutamate (UMAG) in the biosynthesis of bacterial cell-wall peptidoglycan.
  Evidence for the pathway: by sequence model
Member: UDP-N-acetylglucosamine--N-acetylmuramyl-(pentapeptide) pyrophosphoryl-undecaprenol N-acetylglucosamine transferase, gene murG (SO_4219), UniProt Q8CX35, EC 2.4.1.227
  di-trans,octa-cis-undecaprenyl diphospho-N-acetyl-alpha-D-muramoyl-L-alanyl-D-glutamyl-meso-2,6-diaminopimeloyl-D-alanyl-D-alanine + UDP-N-acetyl-alpha-D-glucosamine = di-trans,octa-cis-undecaprenyl diphospho-[N-acetyl-alpha-D-glucosaminyl-(1->4)]-N-acetyl-alpha-D-muramoyl-L-alanyl-D-glutamyl-meso-2,6-diaminopimeloyl-D-alanyl-D-alanine + UDP + H(+) [RHEA:31227]
  Location: Cell inner membrane; Peripheral membrane protein; Cytoplasmic side
  Evidence for the pathway: by sequence model
Member: Glutamate racemase, gene murI (SO_0207), UniProt Q8EK90, EC 5.1.1.3
  L-glutamate = D-glutamate [RHEA:12813]
  Evidence for the pathway: by sequence model

Pathway: peptidoglycan biosynthesis (cell wall biogenesis) in Shewanella oneidensis (strain ATCC 700550 / JCM 31522 / CIP 106686 / LMG 19005 / NCIMB 14063 / MR-1).
